# fucR regulon

Organism: Escherichia coli str. K-12 substr. MG1655
Source: Abasy Atlas

Activated targets (7):
- fucA (b2800), L-fuculose-phosphate aldolase: strong evidence
- fucO (b2799), L-1,2-propanediol oxidoreductase: strong evidence
- fucK (b2803), L-fuculokinase: strong evidence
- fucI (b2802), L-fucose isomerase: strong evidence
- fucU (b2804), L-fucose mutarotase: strong evidence
- fucR (b2805), FucR transcriptional activator: strong evidence
- fucP (b2801), fucose:H+ symporter: strong evidence

Regulator gene: b2805, DNA-binding transcriptional activator FucR
